Isoflurane
Canis lupus familiaris, Comparative Toxicogenomics Database, MeSH D007530

Effects on cell and tissue processes:
- Hydroxyethyl Starch Derivatives inhibits the reaction [Isoflurane results in decreased regulation of blood pressure], in Cardiovascular System (PMID 19878017)
- Isoflurane results in decreased regulation of blood pressure, in Cardiovascular System (PMID 19878017, 7888518, 8853096)
- Isoflurane results in decreased regulation of blood pressure, in Blood Vessels (PMID 1595919)
- Phenylephrine inhibits the reaction [Isoflurane results in decreased regulation of blood pressure], in Blood Vessels (PMID 1595919)
- Isoflurane results in increased regulation of heart rate, in Heart (PMID 1595919, 8853096)
- Phenylephrine inhibits the reaction [Isoflurane results in increased regulation of heart rate], in Heart (PMID 1595919)
- Isoflurane inhibits the reaction [Dinoprost results in increased vasoconstriction], in Cerebral Arteries (PMID 1539859)
- Isoflurane inhibits the reaction [Oxygen deficiency results in increased vasoconstriction], in Lung (PMID 1190522)
- Isoflurane inhibits the reaction [Oxygen deficiency results in increased vasoconstriction], in Lung, Blood Vessels (PMID 13682)
- Isoflurane inhibits the reaction [Serotonin results in increased vasoconstriction], in Cerebral Arteries (PMID 1539859)
- [Isoflurane results in increased vasodilation] inhibits the reaction [Phenylephrine results in increased vasoconstriction], in Coronary Vessels (PMID 1595919)
- Isoflurane promotes the reaction [Cromakalim results in increased vasodilation], in Cardiovascular System (PMID 11028734)
- Isoflurane results in decreased vasodilation, in Cerebral Arteries (PMID 9495413)
- Isoflurane results in increased vasodilation, in Cerebral Arteries (PMID 1539859)
- Isoflurane results in increased vasodilation, in Coronary Vessels (PMID 1595919, 2008957, 8712415)
- Isoflurane results in increased vasodilation, in Blood Vessels (PMID 7888518)
- Isoflurane results in increased vasodilation, in Cerebral Cortex, Arterioles (PMID 9778013)
